Vascular endothelial cells
Organism: Homo sapiens
Source: Vesiclepedia, tissue

Members (47):
1. ACTB, ANXA11, ANXA2, ANXA3, ANXA4, ANXA5, ANXA7, CCT2, CCT3, CCT8, CD9, CFL1, GAPDH, H1-2, H2AC7, H2BC3, H2BC5, H4C4, HSPA8, ITGA2, ITGA2B, ITGA5, ITGA6, ITGB1, ITGB5, MACROH2A1, MSN, MYH9, PECAM1, RAB35, RAB7A, RAP1B, RPL13, RPL18, RPL24, RPS13, RPS18, RPS2, RPS25, RPS3, RPS9, TUBA1B, TUBA4A, TUBB, TUBB1, YWHAE, YWHAZ